Organism: Salmonella montevideo

Member: Phosphomannomutase, gene manB, UniProt Q01411, EC 5.4.2.8
  alpha-D-mannose 1-phosphate = D-mannose 6-phosphate [RHEA:11140]
  Cofactors: Mg(2+)
  Function: Involved in GDP-mannose biosynthesis which serves as the activated sugar nucleotide precursor for mannose residues in cell surface polysaccharides. This enzyme participates in synthesis of the LPS O antigen.

Pathway: LPS O-antigen biosynthesis (bacterial outer membrane biogenesis) in Salmonella montevideo.
